MNXR171226: reaction in the MetaNetX namespace

Reaction: malonaldehyde (MNXM1108374) + O2 (MNXM735438) + H2O (WATER) = 3-oxopropanoate (MNXM1368841) + H(+) (MNXM1) + H2O2 (MNXM732620)
Mass and charge balanced.

The same reaction in each source database:
- Rhea 58976: malonaldehyde + O2 + H2O = 3-oxopropanoate + H2O2 + H(+)
